(Z)-3-Ureidoacrylate peracid + NADH + H+ <=> Ureidoacrylate + NAD+ + H2O
KEGG reaction R09981

[Equation]
(Z)-3-Ureidoacrylate peracid + NADH + H+ <=> Ureidoacrylate + NAD+ + H2O

[Compounds]
  H2O (C00001, H2O)
  NAD+ (C00003, C21H28N7O14P2)
  NADH (C00004, C21H29N7O14P2)
  H+ (C00080, H)
  (Z)-3-Ureidoacrylate peracid (C20231, C4H6N2O4)
  Ureidoacrylate (C20254, C4H6N2O3)

[Substrate-product pairs]
  NAD+ / NADH (RC00001)
  (Z)-3-Ureidoacrylate peracid / Ureidoacrylate (RC02768)

[Pathways]
  Pyrimidine metabolism (map00240)
  Metabolic pathways (map01100)

[Comment]
  spontaneous
